MNXR122318: Delta(12) acyl-lipid conjugase (11E,13E-forming)

Reaction: a (9Z,11E,13E)-octadecatrienoyl-containing glycerolipid (MNXM21392) + 2 an oxidized b-type cytochrome (MNXM726594) + 2 H2O (WATER) = 2 a reduced b-type cytochrome (MNXM726611) + O2 (MNXM735438) + Linoleoyl-[glycerolipid] (MNXM8846)
Not balanced or not checked.
EC numbers: 1.14.19.33 (Delta(12) acyl-lipid conjugase (11E,13E-forming))

The same reaction in each source database:
- MetaCyc RXN-8413: a [glycerolipid]-linoleate + dioxygen + 2 a ferrocytochrome b5 + 2 H+ => a [glycerolipid]-alpha-eleostearate + 2 H2O + 2 a ferricytochrome b5
